Operon: cas3
Species: Escherichia coli K-12 MG1655
Database: RegulonDB 14.5
Location: 2884553-2887219, reverse strand
Promoter sequences: the transcription start is the capital letter

Genes in order:
1. cas3 (b2761): CRISPR-associated endonuclease/helicase Cas3

Transcription units:
- cas3, from promoter cas3p (sigma70); activated by CRP-cyclic-AMP. Weak evidence, PMID 31941083.
